# TMEM132A
Organism: Homo sapiens
Protein name: Transmembrane protein 132A

Ligands in cell-cell communication lists:
CHL1 (Neural cell adhesion molecule L1-like protein): listed by Cellinker (via LIANA), NicheNet v2
MCAM (Cell surface glycoprotein MUC18): listed by Cellinker (via LIANA), NicheNet v2